Organism: Homo sapiens

Regulation collected from pathway and interaction resources:
Binding partners, no direction known: GORASP2 [HuRI, IntAct; PMID 25416956, 31515488, 32296183]

Intercellular roles and location: intracellular

Target: DUSP21
Identifier: Q9H596
Protein name: Dual specificity protein phosphatase 21